Loss of alveolar capillary membrane integrity leads to Reduced tidal volume
Key event relationship 2369, AOP-Wiki
Upstream event: Loss of alveolar capillary membrane integrity
Downstream event: Reduced tidal volume

Part of:
- Lung surfactant function inhibition leading to decreased lung function (AOP 302)